Kinetic measurements of one enzymatic reaction
Enterobacter cloacae: indolepyruvate decarboxylase (EC 4.1.1.74), ipdC (P23234). Source: Studies on structure-function relationships of indolepyruvate decarboxylase from Enterobacter cloacae, a key enzyme of the indole acetic acid pathway (PMID 12752452).
  - forward direction; rate law Michaelis-Menten; recombinant; pH 6.5, 30 °C; concentration(4-Ethylbenzoylformic acid) 0 to 0.001 M, Km(4-Ethylbenzoylformic acid) 0.000111 ± 3.5e-06 M, kcat/Km(4-Ethylbenzoylformic acid) 5.1e+04 M^-1 s^-1, kcat 5.7 ± 0.06 s^-1

Reaction: 4-Ethylbenzoylformic acid <-> CO2 + 4-Ethylbenzaldehyde (SABIO-RK)
MetaNetX Reaction: MNXR133003